Organism: Methylibium petroleiphilum (strain ATCC BAA-1232 / LMG 22953 / PM1)

Sub-pathway: dimethylallyl diphosphate from (2E)-4-hydroxy-3-methylbutenyl diphosphate
Step 1 of 1: 4-hydroxy-3-methylbut-2-enyl diphosphate reductase, gene ispH (Mpe_A2693), UniProt A2SJA8, EC 1.17.7.4
  isopentenyl diphosphate + 2 oxidized [2Fe-2S]-[ferredoxin] + H2O = (2E)-4-hydroxy-3-methylbut-2-enyl diphosphate + 2 reduced [2Fe-2S]-[ferredoxin] + 2 H(+) [RHEA:24488]
  dimethylallyl diphosphate + 2 oxidized [2Fe-2S]-[ferredoxin] + H2O = (2E)-4-hydroxy-3-methylbut-2-enyl diphosphate + 2 reduced [2Fe-2S]-[ferredoxin] + 2 H(+) [RHEA:24825]
  Cofactors: [4Fe-4S] cluster
  Evidence for the pathway: by sequence model

Pathway: dimethylallyl diphosphate biosynthesis (isoprenoid biosynthesis) in Methylibium petroleiphilum (strain ATCC BAA-1232 / LMG 22953 / PM1).
